EC 1.17.1.8: 4-hydroxy-tetrahydrodipicolinate reductase (BRENDA) (part 1 of 3)
Synonyms: AbDHDPR, CRR1, DapB, DHDP reductase, DHDPR, DHPR, dihydrodipicolinate reductase, dihydrodipicolinate reductase-like protein, dihydrodipicolinic acid reductase, EC 1.3.1.26, MRSA-DHDPR, reductase, dihydrodipicolinate
BRENDA pathways: lysine metabolism
KEGG pathways: Biosynthesis of secondary metabolites; Lysine biosynthesis; Microbial metabolism in diverse environments
MetaCyc pathways: L-lysine biosynthesis I; L-lysine biosynthesis II; L-lysine biosynthesis III; L-lysine biosynthesis VI

Protein in Escherichia coli: studied in [Bouvier 1984, Tamir 1974, Coulter 1999, Reddy 1995, Scapin 1995, Ge 2008, Devenish 2010]; mutant M-26-26 with 15fold derepression by change to alpha-acetyltrilysine as lysine-providing growth substrate [Tamir 1971]; mutant M-203 with with a requirement for lysine and diaminopimelate [Farkas 1965]; dapB (P04036) [Reddy 1996, Paiva 2001, Scapin 1997, Trigoso 2016]
Reaction and mechanism in Escherichia coli: (S)-2,3,4,5-tetrahydropyridine-2,6-dicarboxylate + NAD(P)+ + H2O = (2S,4S)-4-hydroxy-2,3,4,5-tetrahydrodipicolinate + NAD(P)H + H+ (structure of substrate-cofactor-complex) [Reddy 1996]; (S)-2,3,4,5-tetrahydropyridine-2,6-dicarboxylate + NAD(P)+ + H2O = (2S,4S)-4-hydroxy-2,3,4,5-tetrahydrodipicolinate + NAD(P)H + H+ (stereospecific transfer of the 4R hydrogen atom of the reduced nucleotide, as a hydrid ion, to the 4 position of dihydrodipicolinate) [Reddy 1995]; (S)-2,3,4,5-tetrahydropyridine-2,6-dicarboxylate + NAD(P)+ + H2O = (2S,4S)-4-hydroxy-2,3,4,5-tetrahydrodipicolinate + NAD(P)H + H+ (kinetic and chemical mechanism) [Reddy 1995]; (S)-2,3,4,5-tetrahydropyridine-2,6-dicarboxylate + NAD(P)+ + H2O = (2S,4S)-4-hydroxy-2,3,4,5-tetrahydrodipicolinate + NAD(P)H + H+ (mechanism) [Scapin 1997]
Natural substrates and products in Escherichia coli: 2,3-dihydrodipicolinate + NAD(P)H -> 2,3,4,5-tetrahydrodipicolinate + NAD(P)+ [Bouvier 1984, Tamir 1971, Coulter 1999, Reddy 1996, Paiva 2001]; 2,3-dihydrodipicolinate + NAD(P)H => 2,3,4,5-tetrahydrodipicolinate + NAD(P)+ [Tamir 1974]; 2,3-dihydrodipicolinate + NAD(P)H -> 2,3,4,5-tetrahydrodipicolinate + NAD(P)+ (determination of metabolic block in the pathway in mutant M-203) [Farkas 1965]; 2,3-dihydrodipicolinate + NAD(P)H -> 2,3,4,5-tetrahydrodipicolinate + NAD(P)+ (lysine and diaminopimelate biosynthesis pathway) [Reddy 1995, Scapin 1997]; 2,3-dihydrodipicolinate + NAD(P)H -> 2,3,4,5-tetrahydrodipicolinate + NAD(P)+ (enzyme is a part of the biosynthetic pathway leading to meso-diaminopimelic acid and L-lysine in bacteria and higher plants) [Ge 2008]; dihydrodipicolinate + NADH + H+ -> tetrahydrodipicolinate + NAD+ (substrate dihydrodipicolinate is instable) [Ge 2008]; DHDPR accepts (4S)-4-hydroxy-2,3,4,5-tetrahydro-(2S)-dipicolinic acid as true substrate rather than dihydrodipicolinate, suggesting that DHDPR catalyzes an overall deoxygenation reaction, likely by a dehydratase-reductase route, substrate specificity, overview. A critical role is played by residue His 159 in the catalytic mechanism of DHDPR. Replacement of this residue with an alanine or a glutamine is reported to result in a 150-200fold reduction in catalytic rate as well as a 6fold increase in KM. His 159 has been proposed to act as a general acid during catalysis, providing the proton required after hydride addition. No activity with beta-hydroxypyruvate and 3-fluoropyruvate [Devenish 2010]; (2S,4S)-4-hydroxy-2,3,4,5-tetrahydrodipicolinate + NAD(P)H + H+ -> (S)-2,3,4,5-tetrahydropyridine-2,6-dicarboxylate + NAD(P)+ + H2O [Trigoso 2016]
Substrates and products in Escherichia coli: 2,3-dihydrodipicolinate + NAD(P)H -> 2,3,4,5-tetrahydrodipicolinate + NAD(P)+ [Farkas 1965, Reddy 1995, Scapin 1997, Scapin 1995]; (4S)-4-hydroxy-2,3,4,5-tetrahydro-(2S)-dipicolinate + NADPH + H+ <=> ? [Coulter 1999]; 2,3-dihydrodipicolinate + 3'-NADPH + H+ <=> 2,3,4,5-tetrahydrodipicolinate + 3'-NADP+ + H2O [Reddy 1995]; 2,3-dihydrodipicolinate + alpha-NADPH + H+ <=> 2,3,4,5-tetrahydrodipicolinate + alpha-NADP+ + H2O [Reddy 1995]; 2,3-dihydrodipicolinate + reduced 3-acetylpyridine adenine dinucleotide -> 2,3,4,5-tetrahydrodipicolinate + oxidized 3-acetylpyridine adenine dinucleotide [Reddy 1995]; 2,3-dihydrodipicolinate + reduced 3-acetylpyridine adenine dinucleotide <=> 2,3,4,5-tetrahydrodipicolinate + oxidized 3-acetylpyridine adenine dinucleotide + H2O [Reddy 1995]; 2,3-dihydrodipicolinate + reduced nicotinamide hypoxanthine dinucleotide phosphate <=> 2,3,4,5-tetrahydrodipicolinate + oxidized nicotinamide hypoxanthine dinucleotide phosphate + H2O [Reddy 1995]; 2,3-dihydrodipicolinate + thio-NADPH + H+ <=> 2,3,4,5-tetrahydrodipicolinate + thio-NADP+ + H2O [Reddy 1995]; pyridine dicarboxylate + NADH + H+ -> reduced pyridine dicarboxylate + NAD+ (stable substrate analog, 25 mM phosphate D2O (deuterium water) buffer, pH 7.8 for NMR analysis of binding interactions with saturation transfer difference titration studies at 298 K (25°C)) [Ge 2008]; (2S,4S)-4-hydroxy-2,3,4,5-tetrahydrodipicolinate + NADH + H+ -> (S)-2,3,4,5-tetrahydropyridine-2,6-dicarboxylate + NAD+ + H2O [Trigoso 2016]; (2S,4S)-4-hydroxy-2,3,4,5-tetrahydrodipicolinate + NADPH + H+ -> (S)-2,3,4,5-tetrahydropyridine-2,6-dicarboxylate + NADP+ + H2O [Trigoso 2016]
Cofactors in Escherichia coli: NADPH [Bouvier 1984, Tamir 1971, Farkas 1965, Coulter 1999, Paiva 2001, Reddy 1995, Scapin 1997, Scapin 1995, Ge 2008]; no flavins [Tamir 1974, Tamir 1971]; NADH [Tamir 1974, Tamir 1971, Coulter 1999, Paiva 2001, Scapin 1997, Scapin 1995]; NADPH (A-form specific) [Tamir 1974]; NADH (47% of activity compared to that with NADPH) [Farkas 1965]; broad pyridine nucleotide specificity, binding study with NADPH, NADH, 3-acetyl-NADH, and nicotinamide hypoxanthine dinucleotide phosphate reduced and other pyridine nucleotide derivatives [Reddy 1996]; NADH (thermodynamic binding parameters) [Reddy 1996]; NADH (twice as effective as NADPH) [Reddy 1996, Reddy 1995]; NADPH (thermodynamic binding parameters) [Reddy 1996]; stereospecific transfer of the 4R hydrogen atom of the reduced nucleotide, as a hydrid ion, to the 4 position of dihydrodipicolinate [Reddy 1995]; NADH (dihydrodipicolinate reductase activity requires NADH binding at only one of the four monomers) [Ge 2008]; NADH (the histidine-tagged enzyme also uses both NADH and NADPH as substrates) [Trigoso 2016]; NADPH (the histidine-tagged enzyme also uses both NADH and NADPH as substrates) [Trigoso 2016]
Activators (+) in Escherichia coli: no flavins [Tamir 1974, Tamir 1971]; NADH [Ge 2008]; NADPH (similar affinity as NADH) [Ge 2008]
Inhibitors (-) in Escherichia coli: 3-acetyl-NAD+ [Tamir 1974]; alpha-picolinic acid [Tamir 1974]; dipicolinate [Tamir 1974, Tamir 1971]; isophthalic acid (competitive versus dihydrodipicolinate) [Tamir 1974]; NAD+ [Tamir 1974]; NADP+ [Tamir 1974]; phosphate [Tamir 1974, Tamir 1971]; isophthalic acid [Tamir 1971]; (4S)-4-hydroxy-2,3,4,5-tetrahydro-(2S)-dipicolinate [Coulter 1999]; DELTA3-tetrahydroisophthalic acid (moderate inhibition) [Coulter 1999]; dipicolinate (reversible, competitive versus substrate (4S)-4-hydroxy-2,3,4,5-tetrahydro-(2S)-dipicolinate) [Coulter 1999]; isophthalic acid (reversible, competitive versus substrate 2,3-dihydrodipicolinate) [Coulter 1999]; 2,6-pyridinedicarboxylic acid [Paiva 2001, Scapin 1997]; 2,6-pyridinedicarboxylic acid (dead-end inhibitor) [Reddy 1995]; NADP+ (product inhibition) [Reddy 1995]; 2,6-pyridine dicarboxylate (stable analog of the dihydrodipicolinate substrate, the binding affinity is not affected by the presence of NADH or NAD+) [Ge 2008]; catechol rhodanine acetic acid (binds to the NADH cofactor site) [Ge 2008]
Ki in Escherichia coli: 15 mM for isophthalic acid [Tamir 1974]; 0.435 mM for (4S)-4-hydroxy-2,3,4,5-tetrahydro-(2S)-dipicolinate [Coulter 1999]; 5.5 mM for isophthalic acid [Coulter 1999]; 0.33 mM for 2,6-pyridinedicarboxylic acid [Reddy 1995]; 24 mM for NADP+ [Reddy 1995]
KM in Escherichia coli: 0.009 mM for dihydrodipicolinate [Tamir 1974, Tamir 1971]; 0.0066 mM for NADH [Coulter 1999]; 0.0165 mM for NADPH [Coulter 1999]; 0.529 mM for (4S)-4-hydroxy-2,3,4,5-tetrahydro-(2S)-dipicolinate [Coulter 1999]; 0.0016 mM for NADH [Reddy 1995]; 0.0021 mM for thio-NADPH [Reddy 1995]; 0.004 mM for reduced 3-acetylpyridine adenine dinucleotide [Reddy 1995]; 0.0056 mM for NADPH [Reddy 1995]; 0.009 mM for reduced nicotinamide hypoxanthine dinucleotide phosphate [Reddy 1995]; 0.05 mM for 2,3-dihydrodipicolinate [Reddy 1995]; 0.052 mM for alpha-NADPH [Reddy 1995]; 0.08 mM for 3'-NADPH [Reddy 1995]; 0.043 mM for (2S,4S)-4-hydroxy-2,3,4,5-tetrahydrodipicolinate (histidine-tagged enzyme, pH and temperature not specified in the publication) [Trigoso 2016]
Specific activity in Escherichia coli: 300 µmol/min/mg (purified enzyme) [Tamir 1974, Tamir 1971]; 15.4 µmol/min/mg [Farkas 1965]; 135 µmol/min/mg (purified enzyme) [Coulter 1999]; 398 µmol/min/mg (purified enzyme) [Reddy 1995]
Function in Escherichia coli: metabolism (part of the biosynthetic pathway leading to meso-diaminopimelic acid and L-lysine, only NADH binding at one of the 4 monomers is required to activate the dihydrodipicolinate reductase, a model of sequential conformational change in each monomer upon NADH binding is proposed) [Ge 2008]; metabolism (DHDPR is central to the diaminopimelate pathway for lysine biosynthesis) [Devenish 2010]; NMR studies uncover that dihydrodipicolinate reductase is also a dehydratase, overview [Devenish 2010]
Subunits in Escherichia coli: tetramer (4 * 28798, nucleotide sequence) [Bouvier 1984]; ? * 28757-29000, SDS-PAGE and sequence determination [Coulter 1999]; tetramer (4 * 28000-28758, SDS-PAGE and electrospray mass spectrometry) [Reddy 1995]; homotetramer with identical subunits, each subunit with 2 domains, structure analysis [Scapin 1997]; tetramer [Scapin 1997]; homotetramer (native state) [Ge 2008]; crystal structure modelling and analysis, PDB ID 1ARZ, overview [Devenish 2010]; monomer (x * 28000, SDS-PAGE) [Trigoso 2016]
Molecular weight in Escherichia coli: 28798 Da (4 * 28798, nucleotide sequence) [Bouvier 1984]; 110000 Da [Bouvier 1984]; 110000 Da (gel filtration, ultracentrifugation) [Tamir 1974, Tamir 1971]; 12000 Da (gel filtration) [Reddy 1995]; 12000 Da [Scapin 1997]; 28000 Da (SDS-PAGE) [Ge 2008, Trigoso 2016]; 28820 Da (by MALDI-TOF mass spectrometry) [Ge 2008]; 28820 Da (MALDI-TOF, 28756 Da expected) [Ge 2008]
pH optimum in Escherichia coli: 7 [Tamir 1974, Tamir 1971]; 8 (dehydration assay at) [Devenish 2010]
pH range in Escherichia coli: 6.5-7.5 [Tamir 1974]
Temperature optimum in Escherichia coli: 25 °C (assay at) [Reddy 1995]
Thermal stability in Escherichia coli: 70 °C (3 min stable) [Farkas 1965]
Storage in Escherichia coli: -20°C, 0.04 M Tris buffer, pH 8.1, precipitate in 65% w/v ammonium sulfate, several months [Tamir 1971]; -15°C, several months [Farkas 1965]
Crystal structure in Escherichia coli: hanging drop vapour diffusion method, crystal structure x-ray analysis and binding study with NADPH, NADH, 3-acetyl-NADH, and reduced nicotinamide hypoxanthine dinucleotide phosphate and other pyridine nucleotide derivatives in complex with the enzyme [Reddy 1996]; R-factor 21.4%, three-dimensional structure analysis , homotetramer with 3 molecules of NADH, 3 molecules of inhibitor 2,6-pyridinedicarboxylic acid, 1 phosphate ion and 186 water molecules per asymmetric unit in the model [Scapin 1997]; R-factor 18.6%, structure model of enzyme complexed with NADPH, analysis of cofactor binding site [Scapin 1995]
Cloning in Escherichia coli: dapB gene, sequence determination, expression in Escherichia coli from plasmids [Bouvier 1984]; dapB gene, overexpression from plasmid in Escherichia coli [Coulter 1999, Paiva 2001, Reddy 1995]; expressed in Escherichia coli (BL21) [Ge 2008]; expression of pET11a expression construct in Escherichia coli (BL21) [Ge 2008]; expression of the histidine-tagged enzyme in Escherichia coli BL21 (DE3) [Trigoso 2016]
Purification in Escherichia coli: purified from wild-type [Farkas 1965]; overexpression in Escherichia coli from plasmid [Coulter 1999, Paiva 2001, Reddy 1995]; cells grown in M9 medium containing 2H, 15N, and 13C-labeled sources, collected, lysed, and protein purified with a QA52 anion exchange column and a Blue Trisacryl affinity column with gravity gradient chromatography, fractions with activity pooled and concentrated using an Amicon ultrafiltration device with YM10 membrane, desalted and loaded onto the Blue Trisacryl affinity column and eluted with a linear gradient of 0-2 M NaCl, 25 mM Tris buffer, pH 7.5, pooled, concentrated and buffer ecxchanged [Ge 2008]; protein is purified using a QA52 anion exchange column and a Blue Trisacryl affinity column with gravity gradient chromatography [Ge 2008]
Application in Escherichia coli: agriculture (potential herbicide target, leads for herbicide development are inhibitors: dipicolinic acid, isophthalic acid, and DELTA3-tetrahydroisophthalic acid) [Coulter 1999]; medicine [Paiva 2001]; medicine (design and evaluation of dihydropicolinate reductase inhibitors as broad spectrum antibiotics and herbicides) [Reddy 1995, Scapin 1997]; drug development (enzyme is a potential target for new antimicrobial and herbicidal compounds) [Ge 2008]
Names used in Escherichia coli: DHDPR [Coulter 1999, Devenish 2010, Trigoso 2016]; DHPR [Reddy 1996, Reddy 1995, Ge 2008]; dihydrodipicolinate reductase [Ge 2008, Trigoso 2016]; DapB [Trigoso 2016]

Protein in Mycobacterium tuberculosis: studied in [Paiva 2001]; dapB (P9WP23) (gene dapB) [Cirilli 2003]; dapB (P9WP23) [Janowski 2010, Shrivastava 2016]
Reaction and mechanism in Mycobacterium tuberculosis: (S)-2,3,4,5-tetrahydropyridine-2,6-dicarboxylate + NAD(P)+ + H2O = (2S,4S)-4-hydroxy-2,3,4,5-tetrahydrodipicolinate + NAD(P)H + H+ (binding mechanism of diverse inhibitors) [Paiva 2001]; (S)-2,3,4,5-tetrahydropyridine-2,6-dicarboxylate + NAD(P)+ + H2O = (2S,4S)-4-hydroxy-2,3,4,5-tetrahydrodipicolinate + NAD(P)H + H+ (substrate binding site structure) [Cirilli 2003]
Natural substrates and products in Mycobacterium tuberculosis: 2,3-dihydrodipicolinate + NAD(P)H -> 2,3,4,5-tetrahydrodipicolinate + NAD(P)+ (essentially involved in cell wall synthesis) [Paiva 2001]; 2,3-dihydrodipicolinate + NAD(P)H -> 2,3,4,5-tetrahydrodipicolinate + NAD(P)+ (second step in the biosynthesis of meso-diaminopimelate, a bacterial cell wall component, and is involved in L-lysine biosynthesis) [Cirilli 2003]
Substrates and products in Mycobacterium tuberculosis: 2,3-dihydrodipicolinate + NAD(P)H -> 2,3,4,5-tetrahydrodipicolinate + NAD(P)+ [Paiva 2001, Cirilli 2003]; 2,3-dihydrodipicolinate + NADH + H+ <=> 2,3,4,5-tetrahydrodipicolinate + NAD+ + H2O [Cirilli 2003]; (2S,4S)-4-hydroxy-2,3,4,5-tetrahydrodipicolinate + NADH + H+ => (S)-2,3,4,5-tetrahydropyridine-2,6-dicarboxylate + NAD+ + H2O [Janowski 2010]; (2S,4S)-4-hydroxy-2,3,4,5-tetrahydrodipicolinate + NADPH + H+ => (S)-2,3,4,5-tetrahydropyridine-2,6-dicarboxylate + NADP+ + H2O [Janowski 2010]; (2S,4S)-4-hydroxy-2,3,4,5-tetrahydrodipicolinate + NADPH + H+ -> (S)-2,3,4,5-tetrahydropyridine-2,6-dicarboxylate + NADP+ + H2O [Shrivastava 2016]
Cofactors in Mycobacterium tuberculosis: NADPH [Paiva 2001, Janowski 2010]; NADH (dependent on) [Cirilli 2003]; NADPH (dependent on) [Cirilli 2003]; NADH [Janowski 2010]
Inhibitors (-) in Mycobacterium tuberculosis: 2,6-pyridinedicarboxylic acid [Paiva 2001]; investigation of inhibitory potential of diverse heterocyclic and aromatic compounds, overview [Paiva 2001]; sulfonamide derivatives [Paiva 2001]; 2,6-pyridinedicarboxylate (competitive, binding site structure) [Cirilli 2003]
KM in Mycobacterium tuberculosis: 0.0025 mM for NADH (recombinant mutant K9A) [Cirilli 2003]; 0.0032 mM for NADH (recombinant wild-type enzyme) [Cirilli 2003]; 0.0043 mM for NADH (recombinant mutant K11A) [Cirilli 2003]; 0.0118 mM for NADPH (recombinant wild-type enzyme) [Cirilli 2003]; 0.042 mM for NADPH (recombinant mutant K9A) [Cirilli 2003]; 0.83 mM for NADPH (recombinant mutant K11A) [Cirilli 2003]; 0.0032 mM for NADH (pH and temperature not specified in the publication) [Janowski 2010]; 0.0118 mM for NADPH (pH and temperature not specified in the publication) [Janowski 2010]
Specific activity in Mycobacterium tuberculosis: activity of recombinant wild-type and mutant enzymes with NADH or NADPH as cofactors [Cirilli 2003]
Function in Mycobacterium tuberculosis: metabolism (the enzyme belongs to the L-lysine biosynthetic pathway) [Janowski 2010]
Variants in Mycobacterium tuberculosis: K11A (site-directed mutagenesis, increased activity with and specificty for NADH as cofactor, reduced activity with NADPH compared to the wild-type enzyme) [Cirilli 2003]; K9A (site-directed mutagenesis, increased specificty for NADH as cofactor, reduced activity with NADPH compared to the wild-type enzyme) [Cirilli 2003]
Subunits in Mycobacterium tuberculosis: tetramer (homotetramer, crystal structure) [Cirilli 2003]; tetramer (x-ray crystallography) [Janowski 2010]
Crystal structure in Mycobacterium tuberculosis: purified recombinant wild-type enzyme in ternary complex with inhibitor 2,6-pyridinedicarboxylate and NADH or NADPH, hanging drop vapour diffusion method, room temperature, 0.003 ml protein solution containing 20 mg/ml enzyme, 2 mM NADH or NADPH, and 30 mM 2,6-pyridinedicarboxylate, mixed with 0.003 ml precipitant solution containing 2.2 M ammonium sulfate, 0.1 M HEPES, pH 7.5, 3% PEG 400, 3 days, X-ray diffraction strcuture determination at 16°C and 2.2 A resolution and analysis [Cirilli 2003]; in complex with NADH [Janowski 2010]
Cloning in Mycobacterium tuberculosis: dapB gene, expression in Escherichia coli [Paiva 2001]; gene dapB, expression of wild-type and mutant enzymes in Escherichia coli strain BL21(DE3) [Cirilli 2003]; the dapB open reading frame is cloned in the expression vector pET28a for expression as N-terminal 6x His-tagged protein [Shrivastava 2016]
Purification in Mycobacterium tuberculosis: recombinant enzyme expressed in Escherichia coli [Paiva 2001]
Application in Mycobacterium tuberculosis: medicine (potential drug target in therapy of tuberculosis caused by resistent strains of Mycobacterium tuberculosis, molecular modeling for identification of potential inhibitors) [Paiva 2001]
Names used in Mycobacterium tuberculosis: DHDP reductase [Paiva 2001]; DHPR [Cirilli 2003]; dihydrodipicolinate reductase [Cirilli 2003, Janowski 2010]; DapB [Janowski 2010, Shrivastava 2016]; DHDPR [Janowski 2010]; EC 1.3.1.26 (formerly) [Janowski 2010]

Protein in Staphylococcus aureus: methicillin-resistant strain, MRSA-DHDPR, gene dapB [Dommaraju 2009]; studied in [Dommaraju 2011, Dogovski 2012]; dapB (Q5HG24) [Girish 2011]
Substrates and products in Staphylococcus aureus: (2S,4S)-4-hydroxy-2,3,4,5-tetrahydrodipicolinate + NADH + H+ => (S)-2,3,4,5-tetrahydropyridine-2,6-dicarboxylate + NAD+ + H2O [Dommaraju 2011, Girish 2011, Dogovski 2012]; (2S,4S)-4-hydroxy-2,3,4,5-tetrahydrodipicolinate + NADPH + H+ => (S)-2,3,4,5-tetrahydropyridine-2,6-dicarboxylate + NADP+ + H2O [Dommaraju 2011, Girish 2011, Dogovski 2012]
Cofactors in Staphylococcus aureus: NADH [Dommaraju 2011, Girish 2011, Dogovski 2012]; NADPH (NADPH is a more efficient cofactor than NADH) [Dommaraju 2011]; NADPH (NADPH is a more preferred co-factor than NADH) [Girish 2011]; NADPH [Dogovski 2012]
Inhibitors (-) in Staphylococcus aureus: dihydrodipicolinate (the enzyme is inhibited by high concentrations of dihydrodipicolinate when using NADPH as a cofactor, but not with NADH) [Dommaraju 2011]
KM in Staphylococcus aureus: 0.012 mM for NADPH (in HEPES buffer, pH 8.0, at 30°C) [Dommaraju 2011]; 0.026 mM for NADH (in HEPES buffer, pH 8.0, at 30°C) [Dommaraju 2011]; 0.028 mM for (2S,4S)-4-hydroxy-2,3,4,5-tetrahydrodipicolinate (using NADPH as cosubstrate, in HEPES buffer, pH 8.0, at 30°C) [Dommaraju 2011]; 0.039 mM for (2S,4S)-4-hydroxy-2,3,4,5-tetrahydrodipicolinate (using NADH as cosubstrate, in HEPES buffer, pH 8.0, at 30°C) [Dommaraju 2011]; 0.006 mM for NADH (recombinant enzyme, at pH 8.0 and 30°C) [Dogovski 2012]; 0.022 mM for (2S,4S)-4-hydroxy-2,3,4,5-tetrahydrodipicolinate (recombinant enzyme, at pH 8.0 and 30°C) [Dogovski 2012]; 0.026 mM for NADH (native enzyme, at pH 8.0 and 30°C) [Dogovski 2012]; 0.039 mM for (2S,4S)-4-hydroxy-2,3,4,5-tetrahydrodipicolinate (native enzyme, at pH 8.0 and 30°C) [Dogovski 2012]
kcat in Staphylococcus aureus: 20 s-1 for NADH (native enzyme, at pH 8.0 and 30°C) [Dogovski 2012]; 20 s-1 for (2S,4S)-4-hydroxy-2,3,4,5-tetrahydrodipicolinate (native enzyme, at pH 8.0 and 30°C) [Dogovski 2012]; 21 s-1 for NADH (recombinant enzyme, at pH 8.0 and 30°C) [Dogovski 2012]; 21 s-1 for (2S,4S)-4-hydroxy-2,3,4,5-tetrahydrodipicolinate (recombinant enzyme, at pH 8.0 and 30°C) [Dogovski 2012]
Specific activity in Staphylococcus aureus: 10.1 µmol/min/mg (purified recombinant enzyme, pH not specified in the publication, temperature not specified in the publication) [Dommaraju 2009]; at pH 8.0 and 30°C, the crude recombinant enzyme and enzyme after 2.9fold purification show specific activities of 5.51 and 16 units/mg, respectively [Dogovski 2012]
Function in Staphylococcus aureus: metabolism (DHDPR catalyzes the NADH/NADPH-dependent second step of the lysine-biosynthesis pathway in bacteria and plants) [Dommaraju 2009]; metabolism (the enzyme catalyzes the second step of the lysine biosynthesis pathway) [Dogovski 2012]
Variants in Staphylococcus aureus: K35A (the mutation does not alter the oligomeric status or spectroscopic properties of the enzyme, however, NADPH binding is altered by ca 20fold with much less change (ca 4fold) in NADH binding compared to the wild type enzyme) [Girish 2011]
Subunits in Staphylococcus aureus: tetramer (4 * 26668, mass spectrometry and gel filtration) [Dommaraju 2009]; homotetramer (4 * 27622, calculated from amino acid sequence) [Dogovski 2012]; homotetramer (4 * 27622, ESI-TOF mass spectrometry) [Dogovski 2012]
Molecular weight in Staphylococcus aureus: 26668 Da (4 * 26668, mass spectrometry and gel filtration) [Dommaraju 2009]; 27622 Da (4 * 27622, calculated from amino acid sequence) [Dogovski 2012]; 27622 Da (4 * 27622, ESI-TOF mass spectrometry) [Dogovski 2012]
Thermal stability in Staphylococcus aureus: 65 °C (both the native and His-tagged recombinant enzymes show an apparent melting temperature of approximately 65°C) [Dogovski 2012]
Crystal structure in Staphylococcus aureus: purified recombinant enzyme, sitting-drop vapour-diffusion method, 100 ml drops of 9-10 mg/ml protein in 20 mM Tris-HCl, pH 8.0, and 150 mM NaCl with 10 mM 2,6-PDC and 10 mM NADPH are mixed with 100 ml of reservoir solution containing 2.4 M ammonium sulfate, 0.2 M sodium fluoride, and 0.1 M bis-tris propane, pH 7.5, and ethanol added to 10% v/v, 8°C, X-ray diffraction structure determination and analysis at 3.65 A resolution [Dommaraju 2009]; using 2.0 M ammonium sulfate and 0.2 M sodium acetate pH 4.5 [Girish 2011]
Cloning in Staphylococcus aureus: gene dapB from strain MRSA252, expression in Escherichia coli BL21(DE3) [Dommaraju 2009]; expressed in Escherichia coli BL21(DE3) cells [Dommaraju 2011, Girish 2011, Dogovski 2012]
Purification in Staphylococcus aureus: recombinant enzyme 5.9fold from Escherichia coli BL21(DE3) by ion-exchange and hydrophobic interaction chromatography, and gel filtration [Dommaraju 2009]; Ni2+-NTA affinity column chromatography and DEAE-Sepharose column chromatography [Girish 2011]; Ni2+ affinity column chromatography and Superose 12 gel filtration [Dogovski 2012]
Names used in Staphylococcus aureus: DHDPR [Dommaraju 2009, Dommaraju 2011, Girish 2011, Dogovski 2012]; MRSA-DHDPR [Dommaraju 2009]; dihydrodipicolinate reductase [Dommaraju 2011, Girish 2011, Dogovski 2012]; EC 1.3.1.26 (formerly) [Dommaraju 2011, Dogovski 2012]; DapB [Girish 2011, Dogovski 2012]

Protein in Corynebacterium glutamicum: studied in [Cremer 1990, Tosaka 1978]; dapB (P40110) [Sagong 2016]
Reaction and mechanism in Corynebacterium glutamicum: (S)-2,3,4,5-tetrahydropyridine-2,6-dicarboxylate + NAD(P)+ + H2O = (2S,4S)-4-hydroxy-2,3,4,5-tetrahydrodipicolinate + NAD(P)H + H+ (the domain movement for active site constitution occurs when both cofactor and substrate bind to the enzyme) [Sagong 2016]
Natural substrates and products in Corynebacterium glutamicum: 2,3-dihydrodipicolinate + NAD(P)H -> 2,3,4,5-tetrahydrodipicolinate + NAD(P)+ [Cremer 1990, Tosaka 1978]; (2S,4S)-4-hydroxy-2,3,4,5-tetrahydrodipicolinate + NAD(P)H + H+ -> (S)-2,3,4,5-tetrahydropyridine-2,6-dicarboxylate + NAD(P)+ + H2O (the enzyme is involved in L-lysine biosynthesis) [Sagong 2016]; (S)-2,3,4,5-tetrahydropyridine-2,6-dicarboxylate + NAD(P)+ + H2O -> (2S,4S)-4-hydroxy-2,3,4,5-tetrahydrodipicolinate + NAD(P)H + H+ (involved in L-lysine biosynthesis) [Sagong 2016]
Substrates and products in Corynebacterium glutamicum: (2S,4S)-4-hydroxy-2,3,4,5-tetrahydrodipicolinate + NAD(P)H + H+ -> (S)-2,3,4,5-tetrahydropyridine-2,6-dicarboxylate + NAD(P)+ + H2O (it is proposed that the the domain movement for active site constitution occurs when both cofactor and substrate bind to the enzyme) [Sagong 2016]; (S)-2,3,4,5-tetrahydropyridine-2,6-dicarboxylate + NAD+ + H2O -> (2S,4S)-4-hydroxy-2,3,4,5-tetrahydrodipicolinate + NADH + H+ (the enzyme utilizes both NADH and NADPH as cofactors) [Sagong 2016]; (S)-2,3,4,5-tetrahydropyridine-2,6-dicarboxylate + NADP+ + H2O -> (2S,4S)-4-hydroxy-2,3,4,5-tetrahydrodipicolinate + NADPH + H+ (the enzyme utilizes both NADH and NADPH as cofactors) [Sagong 2016]
Cofactors in Corynebacterium glutamicum: NADH (the enzyme utilizes both NADH and NADPH as cofactors) [Sagong 2016]; NADH (the enzyme utilizes both NADH and NADPH as cofactors. The mode of cofactor binding to the enzyme is elucidated by determining the crystal structure of the enzyme in complex with NADP+) [Sagong 2016]; NADPH (the enzyme utilizes both NADH and NADPH as cofactors) [Sagong 2016]; NADPH (the enzyme utilizes both NADH and NADPH as cofactors. The mode of cofactor binding to the enzyme is elucidated by determining the crystal structure of the enzyme in complex with NADP+) [Sagong 2016]
Activators (+) in Corynebacterium glutamicum: aspartate-beta-semialdehyde (crude extract) [Tosaka 1978]; pyruvate (crude extract) [Tosaka 1978]
Inhibitors (-) in Corynebacterium glutamicum: alanine [Tosaka 1978]; cysteine [Tosaka 1978]
Function in Corynebacterium glutamicum: metabolism (the enzyme is involved in L-lysine biosynthesis) [Sagong 2016]
Subunits in Corynebacterium glutamicum: ? * 34000, SDS-PAGE [Cremer 1990]; tetramer (4 * 260240, calculated from sequence) [Sagong 2016]; tetramer (each protomer is composed of two domains, an N-terminal domain and a C-terminal domain. The N-terminal domain mainly contributes to nucleotide binding, whereas the C-terminal domain is involved in substrate binding) [Sagong 2016]
Molecular weight in Corynebacterium glutamicum: 34000 Da (? * 34000, SDS-PAGE) [Cremer 1990]
Temperature optimum in Corynebacterium glutamicum: 37 °C (assay at) [Tosaka 1978]
Crystal structure in Corynebacterium glutamicum: crystal structure of the enzyme in the apoform and in complex with its cofactor NADP+, determined at 2.5 A resolution. The crystal belongs to the I4(1)22 space group, and the asymmetric unit of the crystal contains two CgDapB molecules [Sagong 2016]; crystal structure of the enzyme in the apoform and in complex with its cofactor NADP+, hanging-drop vapor-diffusion method at 20°C, crystal structure of the enzyme is determined at 2.5 A resolution [Sagong 2016]
Cloning in Corynebacterium glutamicum: subclone of gene dapB overexpressed in Corynebacterium glutamicum irrespective of orientation of the insert in the expression vector [Cremer 1990]; expression in an Escherichia coli B834 strain [Sagong 2016]
Purification in Corynebacterium glutamicum: partial [Tosaka 1978]
Names used in Corynebacterium glutamicum: DapB [Sagong 2016]; dihydrodipicolinate reductase [Sagong 2016]

References:
[Cremer 1990] Cremer, J.; Eggeling, L.; Sahm, H. Cloning the dapA dapB cluster of the lysine-secreting bacterium Corynebacterium glutamicum (1990), Mol. Gen. Genet., 220, 478-480.
[Bouvier 1984] Bouvier, J.; Richaud, C.; Richaud, F.; Patte, J.C.; Stragier, P. Nucleotide sequence and expression of the Escherichia coli dapB gene (1984), J. Biol. Chem., 259, 14829-14834.
[Tosaka 1978] Tosaka, O.; Takinami, K. Pathway and regulation of lysine biosynthesis in Brevibacterium lactofermentum (1978), Agric. Biol. Chem., 42, 95-100.
[Tamir 1974] Tamir, H.; Gilvarg, C. Dihydrodipicolinic acid reductase (1974), J. Biol. Chem., 249, 3034-3040.
[Tamir 1971] Tamir, H. Dihydrodipicolinic acid reductase (Escherichia coli) (1971), Methods Enzymol., 17B, 134-139.
[Farkas 1965] Farkas, W.; Gilvarg, C. The reduction step in diaminopimelic acid biosynthesis (1965), J. Biol. Chem., 240, 4717-4722.
[Coulter 1999] Coulter, C.V.; Gerrard, J.A.; Kraunsoe, J.A.E.; Pratt, A.J. Escherichia coli dihydrodipicolinate synthase and dihydrodipicolinate reductase: kinetic and inhibition studies of two putative herbicide targets (1999), Pestic. Sci., 55, 887-895.
[Reddy 1996] Reddy, S.G.; Scapin, G.; Blanchard, J.S. Interaction of pyridine nucleotide substrates with Escherichia coli dihydrodipicolinate reductase: Thermodynamic and structural analysis of binary complexes (1996), Biochemistry, 35, 13294-13302.
[Paiva 2001] Paiva, A.M.; Vanderwall, D.E.; Blanchard, J.S.; Kozarich, J.W.; Williamson, J.M.; Kelly, T.M. Inhibitors of dihydrodipicolinate reductase, a key enzyme of the diaminopimelate pathway of Mycobacterium tuberculosis (2001), Biochim. Biophys. Acta, 1545, 67-77.
[Reddy 1995] Reddy, S.G.; Sacchettini, J.C.; Blanchard, J.S. Expression, purification, and characterization of Escherichia coli dihydrodipicolinate reductase (1995), Biochemistry, 34, 3492-3501.
[Scapin 1997] Scapin, G.; Reddy, S.G.; Zheng, R.; Blanchard, J.S. Three-dimensional structure of Escherichia coli dihydrodipicolinate reductase in complex with NADH and the inhibitor 2,6-pyridinedicarboxylate (1997), Biochemistry, 36, 15081-15088.
[Scapin 1995] Scapin, G.; Blanchard, J.S.; Sacchettini, J.C. Three-dimensional structure of Escherichia coli dihydrodipicolinate reductase (1995), Biochemistry, 34, 3502-3512.
[Cirilli 2003] Cirilli, M.; Zheng, R.; Scapin, G.; Blanchard, J.S. The three-dimensional structures of the Mycobacterium tuberculosis dihydrodipicolinate reductase-NADH-2,6-PDC and -NADPH-2,6-PDC complexes. Structural and mutagenic analysis of relaxed nucleotide specificity (2003), Biochemistry, 42, 10644-10650.
[Ge 2008] Ge, X.; Olson, A.; Cai, S.; Sem, D.S. Binding synergy and cooperativity in dihydrodipicolinate reductase: implications for mechanism and the design of biligand inhibitors (2008), Biochemistry, 47, 9966-9980.
[Dommaraju 2009] Dommaraju, S.; Gorman, M.; Dogovski, C.; Pearce, F.; Gerrard, J.; Dobson, R.; Parker, M.; Perugini, M. Cloning, expression and crystallization of dihydrodipicolinate reductase from methicillin-resistant Staphylococcus aureus (2009), Acta Crystallogr. Sect. F, 66, 57-60.
[Devenish 2010] Devenish, S.R.; Blunt, J.W.; Gerrard, J.A. NMR studies uncover alternate substrates for dihydrodipicolinate synthase and suggest that dihydrodipicolinate reductase is also a dehydratase (2010), J. Med. Chem., 53, 4808-4812.
[Janowski 2010] Janowski, R.; Kefala, G.; Weiss, M.S. The structure of dihydrodipicolinate reductase (DapB) from Mycobacterium tuberculosis in three crystal forms (2010), Acta Crystallogr. Sect. D, 66, 61-72.
[Dommaraju 2011] Dommaraju, S.R.; Dogovski, C.; Czabotar, P.E.; Hor, L.; Smith, B.J.; Perugini, M.A. Catalytic mechanism and cofactor preference of dihydrodipicolinate reductase from methicillin-resistant Staphylococcus aureus (2011), Arch. Biochem. Biophys., 512, 167-174.
[Girish 2011] Girish, T.S.; Navratna, V.; Gopal, B. Structure and nucleotide specificity of Staphylococcus aureus dihydrodipicolinate reductase (DapB) (2011), FEBS Lett., 585, 2561-2567.
[Dogovski 2012] Dogovski, C.; Dommaraju, S.R.; Small, L.C.; Perugini, M.A. Comparative structure and function analyses of native and his-tagged forms of dihydrodipicolinate reductase from methicillin-resistant Staphylococcus aureus (2012), Protein Expr. Purif., 85, 66-76.
[Sagong 2016] Sagong, H.Y.; Kim, K.J. Structural insight into dihydrodipicolinate reductase from Corynebacterium glutamicum for lysine biosynthesis (2016), J. Microbiol. Biotechnol., 26, 226-232 .
[Trigoso 2016] Trigoso, Y.D.; Evans, R.C.; Karsten, W.E.; Chooback, L. Cloning, expression, and purification of histidine-tagged Escherichia coli dihydrodipicolinate reductase (2016), PLoS ONE, 11, e0146525 .
[Shrivastava 2016] Shrivastava, P.; Navratna, V.; Silla, Y.; Dewangan, R.P.; Pramanik, A.; Chaudhary, S.; Rayasam, G.; Kumar, A.; Gopal, B.; Ramachandran, S. Inhibition of Mycobacterium tuberculosis dihydrodipicolinate synthase by alpha-ketopimelic acid and its other structural analogues (2016), Sci. Rep., 6, 30827 .